IMP biosynthesis via de novo pathway in Xanthomonas euvesicatoria pv. vesicatoria (strain 85-10) (Xanthomonas campestris pv. vesicatoria)

Class: Purine metabolism

Sub-pathway: 5-amino-1-(5-phospho-D-ribosyl)imidazole-4-carboxamide from 5-amino-1-(5-phospho-D-ribosyl)imidazole-4-carboxylate
Step 1 of 2: Phosphoribosylaminoimidazole-succinocarboxamide synthase, gene purC (XCV0500), UniProt Q3BYD2, EC 6.3.2.6
  5-amino-1-(5-phospho-D-ribosyl)imidazole-4-carboxylate + L-aspartate + ATP = (2S)-2-[5-amino-1-(5-phospho-beta-D-ribosyl)imidazole-4-carboxamido]succinate + ADP + phosphate + 2 H(+) [RHEA:22628]
  Evidence for the pathway: by sequence model

Sub-pathway: 5-formamido-1-(5-phospho-D-ribosyl)imidazole-4-carboxamide from 5-amino-1-(5-phospho-D-ribosyl)imidazole-4-carboxamide (10-formyl THF route)
Step 1 of 1: Bifunctional purine biosynthesis protein PurH, gene purH (XCV0547), UniProt Q3BY85, EC 2.1.2.3, 3.5.4.10
  (6R)-10-formyltetrahydrofolate + 5-amino-1-(5-phospho-beta-D-ribosyl)imidazole-4-carboxamide = 5-formamido-1-(5-phospho-D-ribosyl)imidazole-4-carboxamide + (6S)-5,6,7,8-tetrahydrofolate [RHEA:22192]
  IMP + H2O = 5-formamido-1-(5-phospho-D-ribosyl)imidazole-4-carboxamide [RHEA:18445]
  Evidence for the pathway: by sequence model

Sub-pathway: IMP from 5-formamido-1-(5-phospho-D-ribosyl)imidazole-4-carboxamide
Step 1 of 1: Bifunctional purine biosynthesis protein PurH, gene purH (XCV0547), UniProt Q3BY85, EC 2.1.2.3, 3.5.4.10
  (6R)-10-formyltetrahydrofolate + 5-amino-1-(5-phospho-beta-D-ribosyl)imidazole-4-carboxamide = 5-formamido-1-(5-phospho-D-ribosyl)imidazole-4-carboxamide + (6S)-5,6,7,8-tetrahydrofolate [RHEA:22192]
  IMP + H2O = 5-formamido-1-(5-phospho-D-ribosyl)imidazole-4-carboxamide [RHEA:18445]
  Evidence for the pathway: by sequence model

Sub-pathway: N(2)-formyl-N(1)-(5-phospho-D-ribosyl)glycinamide from N(1)-(5-phospho-D-ribosyl)glycinamide (formate route)
Step 1 of 1: Formate-dependent phosphoribosylglycinamide formyltransferase, gene purT (XCV1269), UniProt Q3BW63, EC 6.3.1.21
  N(1)-(5-phospho-beta-D-ribosyl)glycinamide + formate + ATP => N(2)-formyl-N(1)-(5-phospho-beta-D-ribosyl)glycinamide + ADP + phosphate + H(+) [RHEA:24829]
  Evidence for the pathway: by sequence model

Sub-pathway: 5-amino-1-(5-phospho-D-ribosyl)imidazole from N(2)-formyl-N(1)-(5-phospho-D-ribosyl)glycinamide
Step 2 of 2: Phosphoribosylformylglycinamidine cyclo-ligase, gene purM (XCV3104), UniProt Q3BQX8, EC 6.3.3.1
  2-formamido-N(1)-(5-O-phospho-beta-D-ribosyl)acetamidine + ATP = 5-amino-1-(5-phospho-beta-D-ribosyl)imidazole + ADP + phosphate + H(+) [RHEA:23032]
  Location: Cytoplasm
  Evidence for the pathway: by sequence model
